Target: AQP5
Organism: Homo sapiens
Identifier: P55064
Protein name: Aquaporin-5

Regulation collected from pathway and interaction resources:
1. PRKACA (cAMP-dependent protein kinase catalytic subunit alpha) activates AQP5 [PhosphoSite, SIGNOR, iPTMnet; PMID 18478076, 26569106, 29384694]
2. PIP (Prolactin-inducible protein) acts on AQP5 [CellTalkDB; PMID 18696337]
3. SP1 (Transcription factor Sp1) induces transcription of AQP5 [ExTRI, GEREDB, NTNU.Curated; PMID 15640830, 17097063, 17198683, 18768929]
4. hsa-miR-1271-5p targets the mRNA of AQP5 [miRTarBase; PMID 33760167]
5. hsa-miR-19b-3p targets the mRNA of AQP5 [miRTarBase; PMID 31922312]
6. hsa-miR-96 targets the mRNA of AQP5 [miRecords; PMID 19363479]
7. Phosphorylation at Ser156 by PRKACA [PhosphoSite, SIGNOR; PMID 26569106]
8. Binding partners, no direction known: AQP5 [DIP, HINT, Lit-BM-17; PMID 18768791, 26569106]; MDFI [HPRD, IntAct, SPIKE; PMID 16189514, 19060904, 16713569]

Intercellular roles and location: cell surface, extracellular, intracellular, ion channel, peripheral, plasma membrane, receptor, transmembrane, transporter